(25S)-3-oxocholest-4-en-26-oyl-CoA (cpd41232) in ModelSEED biochemistry

formula C48H72N7O18P3S, charge -4; SMILES C[C@H](CCC[C@H](C)C(=O)SCCNC(=O)CCNC(=O)[C@H](O)C(C)(C)COP(=O)([O-])OP(=O)([O-])OC[C@H]1O[C@@H](n2cnc3c(N)ncnc32)[C@H](O)[C@@H]1OP(=O)([O-])[O-])[C@H]1CC[C@H]2[C@@H]3CCC4=CC(=O)CC[C@]4(C)[C@H]3CC[C@]12C; InChIKey QHTNQHCVKNUPEI-ZAXAEIALSA-J

Synonyms: (25S)-3-oxocholest-4-en-26-oyl-coenzyme A(4-)

ChEBI 83819

Formed in:
- ATP + CoA + 3-oxocholest-4-en-26-oate <=> PPi + AMP + (25S)-3-oxocholest-4-en-26-oyl-CoA (rxn49879)
Consumed in:
- Sulfur-Acceptors + (25S)-3-oxocholest-4-en-26-oyl-CoA <=> 2 H+ + Donor-H2 + 3-oxo-cholest-4,24-dien-26-oyl-CoA (rxn52329)
- (25S)-3-oxocholest-4-en-26-oyl-CoA <=> (25R)-3-oxocholest-4-en-26-oyl-CoA (rxn55414)